A KEGG ortholog group

## Functional classification
  KEGG Orthology (KO) > Not Included in Pathway or Brite > Unclassified: genetic information processing > Viral proteins

Name of this ortholog: Lavrentievavirus exonuclease recombination-associated
KEGG ortholog K27370
